Caption: Metabolites with differences between female groups in steroid metabolic pathway. (a) Metabolites in red indicate significant differences between groups and (b) the pathway mapping of metabolites and relative quantitation between female pattern baldness patients and female controls. The larger the circle, the larger the relative quantitative value. Red circles indicate higher metabolite concentration in the patient group and blue circles indicate higher metabolite concentration in the control group.
Paper: Alterations in Pattern Baldness According to Sex: Hair Metabolomics Approach. Yu Ra Lee, et al. Metabolites. 2021 Mar;11(3):178. PMC8003215, F6
Pathway figure: Metabolites with differences between female groups in steroid metabolic pathway
